Reaction: H+ + NADPH + O2 + 20alpha-Hydroxycholesterol <-> H2O + NADP+ + 17alpha,20alpha-Dihydroxycholesterol (SABIO-RK)
Pathways: Steroid hormone biosynthesis
KEGG Reaction: R04853